tetrahydrodeoxycorticosterone
organism not stated, Comparative Toxicogenomics Database, MeSH C009413

Effects on cell and tissue processes:
- tetrahydrodeoxycorticosterone results in increased monoatomic ion transport (PMID 7606250)
